Organism: Homo sapiens
Source: OmniPath curated transcription factor targets

Targets, with the resources that list them (2):
- ERBB2 (erb-b2 receptor tyrosine kinase 2): CollecTRI, DoRothEA, TRRUST; PMID 10698518
- TAF12 (TATA-box binding protein associated factor 12): CollecTRI, DoRothEA, ExTRI, TRRUST; PMID 15735663

Transcription factor: ATF7 (activating transcription factor 7)
